PdxW2 regulon
Pseudomonas syringae pv. tomato str. DC3000, RegPrecise 3

Biological process: Pyridoxine biosynthesis
Effector: Pyridoxal-5-phosphate
Regulator family: GntR/MocR
Regulator locus tag: PSPTO5504
Regulog: PdxW2 - Pseudomonadaceae
Regulator type: Transcription factor
Size: 3 genes in 1 operons
Method: comparative genomics reconstruction; positions are relative to the first gene's start codon

Regulated operons:
- pdxO2-COG456 (RimI), PF00583-COG1670 (RimL), PF00583. Site: ATTGGCTCT-(15)-AATGGATCT-(5)-CAGACCAAT at -87 (score 13.3). Genes: pdxO2 (PSPTO5505): Pyridoxamine 5'-phosphate oxidase-related, FMN-binding; COG456 (RimI), PF00583 (PSPTO5506): GCN5-related N-acetyltransferase (GNAT) domain; COG1670 (RimL), PF00583 (PSPTO5507): GCN5-related N-acetyltransferase (GNAT) domain.
